Text mining of the figure suggests these Homo sapiens genes: CTSL, NLN, POR, VDAC2, CHRDL1, KLHDC8B, SUCO, GGPS1, ENO1, GCGR, HPPD, HPD, SPTA1, NAA10, HGD, SERPINC1, ATXN3, PGR-AS1

Caption: Vitamin E synthesis pathway. Abbreviations: MGGBQ: 2-methyl-6-geranylgeranylbenzoquinone; DMGGBQ: 2,3-methyl-5-geranylgeranylbenzoquinone; δ-T3: δ-tocotrienol; γ-T3: γ-tocotrienol; β-T3: β-tocotrienol; α-T3: α-tocotrienol; MPBQ: 2-methyl-6-phytylbenzoquinone; DMPBQ: 2,3-Methyl-5-phytylquinone; δ-T: δ-tocopherol; γ-T: γ-tocopherol; β-T: β-tocopherol; α-T: α-tocopherol; VTE3(MPBQ MT): 2-methyl-6-phytoquinone methyltransferase; VTE1(TC): tocopherol cyclase; VTE4(γ-TMT): γ-tocopherol methyltransferase; HPT(VTE2): homogentisate phytyltransferase; HGGT: homogentisate geranylgeranyl transferase; HGA: homogentisate; PPP: phytyl pyrophosphate; GGPP: geranylgeranyl pyrophosphate; GGR: GGPP reductase; CHLSYN: chlorophyll synthase; GG Chl: geranylgeranyl chlorophyll; phy Chl: phytyl chlorophyll; VTE5: phytol kinase; VTE6: phytyl monophosphate kinase; VTE7: hydrolase with α/β esterase activity; phytyl-P: phytyl monophosphate; GA3P: glyceraldehyde 3-phosphate; PA: pyruvate; MEP pathway: methylerythritol phosphate pathway; HPP: 4-hydroxypyruvate; HPPD: 4-hydroxypyruvate dioxygenase; Tyr: L-tyrosine; TAT: tyrosine aminotransferase; TyrA: prephenate dehydrogenase; MAA: 4-maleyl-acetoacetate, 4-Maleylacetoacetic acid; DXS: deoxyxylulose-5-phosphate synthase; DXR: deoxyxylulose-5-phosphate reductoisomerase; GGPPS: geranylgeranyl pyrophosphate synthase; CHLase: chlorophyllase; PPH: pheophytin hydrolase; HGO: HGA dioxygenase
Paper: Vitamin E in Plants: Biosynthesis Pathways, Biofortification Strategies, and Regulatory Dynamics. Yanjiao Li, et al. Int J Mol Sci. 2025 Apr;26(7). PMC11989935, F2
Pathway figure: Vitamin E synthesis pathway
